p27 controls Ragulator and mTOR activity in amino acid-deprived cells to regulate the autophagy-lysosomal pathway and coordinate cell cycle and cell growth.
Source: Biofactoid, through Pathway Commons. Organism: Homo sapiens.
Genes (5): LAMTOR1, LAMTOR2, LAMTOR3, LAMTOR4, LAMTOR5
The pairs below are inferred automatically from reactions and complexes. Any citations are for those, not for the pair itself.

Binary relations derived from the pathway's reactions:
- Found in complexes with one another: LAMTOR1, LAMTOR2, LAMTOR3, LAMTOR4, LAMTOR5 [PMID 11266467, 14681455, 25002183, 25567906, 29107538, 29138253 and 1 more].